Organism: Escherichia coli O9:H4 (strain HS)

Member: GTP 3',8-cyclase, gene moaA (EcHS_A0835), UniProt A7ZY37, EC 4.1.99.22
  GTP + AH2 + S-adenosyl-L-methionine = (8S)-3',8-cyclo-7,8-dihydroguanosine 5'-triphosphate + 5'-deoxyadenosine + L-methionine + A + H(+) [RHEA:49576]
  Cofactors: [4Fe-4S] cluster
  Function: Catalyzes the cyclization of GTP to (8S)-3',8-cyclo-7,8-dihydroguanosine 5'-triphosphate.
  Evidence for the pathway: by sequence model
Member: Cyclic pyranopterin monophosphate synthase, gene moaC (EcHS_A0837), UniProt A7ZY39, EC 4.6.1.17
  (8S)-3',8-cyclo-7,8-dihydroguanosine 5'-triphosphate = cyclic pyranopterin phosphate + diphosphate [RHEA:49580]
  Evidence for the pathway: by sequence model

Pathway: molybdopterin biosynthesis (cofactor biosynthesis) in Escherichia coli O9:H4 (strain HS).
